Complex: AR-SUMO3 complex
Species: Homo sapiens
Database: CORUM
Description: SUMO-3 and its close relative SUMO-2 strongly enhance transactivation by endogenous androgen receptor (AR) in LNCaP cells. In contrast, in PrEC and PC-3 cells, SUMO-3 has a weak negative effect on androgen receptor transcriptional activity.
Functions: nucleus; regulation of DNA-templated transcription; response to testosterone; cellular response to steroid hormone stimulus
Drugs: Using reporter gene experiments, it was shown that that (the non-FDA approved drug) dihydrotestosterone (DHT) modifies the transcription activity of the AR-SUMO3 complex (PMID: 16361251).
Cell line: LNCaP cells
Purification: western blot; biochemical
Reference: PMID 16361251

Subunits (2):
- AR (androgen receptor): Androgen receptor
- SUMO3 (small ubiquitin like modifier 3): Small ubiquitin-related modifier 3
